Automatic matches of the figure's words to Homo sapiens gene names (unchecked): LPA, SRC, RHOA, STAT3, MTOR, JUN, ATF2, HIF1A, IL16, TERT, MMP9

Caption: ATX-LPA axis promotes cancer-related inflammation. In CRI, LPA acts on its receptors via Gαq/11, Gαi/0, and Gα12/13. Gαq/11 induces NFκB activation through PKCδ promoting TNF-α, IL-8, and IL-6 production. Gαi/0 induces the PI3K/AKT/mTOR pathway culminating in NFκB and HIF-1α translocation to the nucleus. HIF-1α induces the transcription of TERT enabling replicative immortality. Gαi/0 can also transactivate Src kinase and crosstalk with EGFR, to induce extracellular matrix degrading proteins, and STAT-3 signaling pathway to further induce cytokine production. PI3K signaling promotes ROS production and activation of AKT, ERK1/2, and NFκB. On the other hand, Gα12/13/RhoA/ROCK signaling causes activation of transcription factor ATF2 to induce further proinflammatory mediator production. Finally, cytokine production, particularly IL-6, can interact with their IL receptors and promote STAT5 and STAT3 activation. In all, these pathways maintain a proinflammatory environment that leads to malignant transformation. Dashed lines denote that other proteins participate in the pathways and were omitted to summarize information. This figure is reproduced from Liu et al. [] (under the Creative Commons Attribution License/public domain).
Paper: Autotaxin-Lysophosphatidic Acid: From Inflammation to Cancer Development. Silvia Anahi Valdés-Rives, et al. Mediators Inflamm. 2017;2017:9173090. PMC5753009, F3
Pathway figure: ATX-LPA axis promotes cancer-related inflammation
